EXTL3 (Homo sapiens): relations recorded in Comparative Toxicogenomics Database
Pathway Commons computed the links between genes from records about chemicals. Many just mean that two genes share a chemical or a treatment in the cited papers.

EXTL3 is affected by 2-methylcholine [PMID 21179406]; CGP 52608 [PMID 28238834]; N(alpha)-methyl-L-tryptophan [PMID 31054353]; aflatoxin B1 [PMID 27153756]; all-trans-retinoic acid [PMID 23724009]; arsenite(3-) [PMID 23974009]; benzo[a]pyrene [PMID 27901495]; genistein [PMID 16705744]; leflunomide [PMID 28988120]; nickel atom [PMID 23195993]; ozone [PMID 35430440]; paracetamol [PMID 29067470]; sodium arsenite [PMID 34032870]; triclosan [PMID 30510588].
EXTL3 is in a complex with RORA.